Pathway figure: Therapeutic Aspects and Molecular Targets of Autophagy to Control Pancreatic Cancer Management
Paper: Therapeutic Aspects and Molecular Targets of Autophagy to Control Pancreatic Cancer Management. Md. Ataur Rahman, et al. Biomedicines. 2022 Jun;10(6):1459. PMC9220066, F3
Possible Homo sapiens genes, matched automatically to the figure's text: ULK1, KRAS, TSC2, TSC1, RHEB, DEPTOR, MTOR

Caption: The molecular pathways involved in regulating PC metabolism through autophagy. KRAS stimulation includes a GEF-triggered GDP–GTP exchange, permitting KRAS-GDP phosphorylation to GTP, leading to effector functions, including activation of PI3K-AKT-mTOR-targeted autophagy activation. The LKB1–AMPK pathway inhibits mTORC1, causing autophagy initiation in PC cells. Moreover, several nuclear autophagy-related genes initiate phagophore formation, activating autophagy in PC cells.
